Reaction: NADP+ + Xylitol <-> H+ + NADPH + Xylulose (SABIO-RK)

Cavia porcellus: L-xylulose reductase (EC 1.1.1.10), DCXR (Q920N9). Source: Molecular characterization of mammalian dicarbonyl/L-xylulose reductase and its localization in kidney (PMID 11882650).
  - NADP+ + Xylitol => H+ + Xylulose + NADPH; tissue liver; recombinant; pH 7, 25 °C; Km(Xylitol) 0.01 M, kcat 20 s^-1, kcat/Km(Xylitol) 2000 M^-1 s^-1, concentration(NADP+) 0.00025 M
  - Xylitol + NADP+ => NADPH + H+ + Xylulose; tissue liver; recombinant; pH 7, 25 °C; concentration(Xylitol) 0.0001 M, Km(NADP+) 2e-06 M, kcat/Km(NADP+) 1.15e+07 M^-1 s^-1, kcat 23 s^-1
Homo sapiens: L-xylulose reductase (EC 1.1.1.10), DCXR (Q7Z4W1). Source: Molecular characterization of mammalian dicarbonyl/L-xylulose reductase and its localization in kidney (PMID 11882650).
  - Xylitol + NADP+ => H+ + Xylulose + NADPH; tissue kidney; recombinant; pH 7, 25 °C; concentration(NADP+) 0.00025 M, kcat 0.6 s^-1, Km(Xylitol) 0.025 M, kcat/Km(Xylitol) 24 M^-1 s^-1
  - Xylitol + NADP+ => Xylulose + H+ + NADPH; tissue kidney; recombinant; pH 7, 25 °C; kcat/Km(NADP+) 6.5e+05 M^-1 s^-1, kcat 0.65 s^-1, concentration(Xylitol) 0.0001 M, Km(NADP+) 1e-06 M
Mesocricetus auratus: L-xylulose reductase (EC 1.1.1.10), DCXR (Q91XV4). Source: Molecular characterization of mammalian dicarbonyl/L-xylulose reductase and its localization in kidney (PMID 11882650).
  - NADP+ + Xylitol => H+ + NADPH + Xylulose; tissue liver; inhibited by Butanoate; recombinant; pH 7, 25 °C; concentration(NADP+) 0.00025 M, kcat 28 s^-1, kcat/Km(Xylitol) 700 M^-1 s^-1, concentration(Butanoate) 0.001 M, Ki(Butanoate) 2.5e-05 M, Km(Xylitol) 0.04 M
  - Xylitol + NADP+ => H+ + Xylulose + NADPH; tissue liver; recombinant; pH 7, 25 °C; concentration(Xylitol) 0.0001 M, kcat 26 s^-1, Km(NADP+) 3e-06 M, kcat/Km(NADP+) 8.67e+06 M^-1 s^-1
Mus musculus: L-xylulose reductase (EC 1.1.1.10), Dcxr (Q91X52). Source: Molecular characterization of mammalian dicarbonyl/L-xylulose reductase and its localization in kidney (PMID 11882650).
  - Xylitol + NADP+ => Xylulose + H+ + NADPH; tissue kidney; recombinant; pH 7, 25 °C; kcat 17 s^-1, concentration(NADP+) 0.00025 M, kcat/Km(Xylitol) 1100 M^-1 s^-1, Km(Xylitol) 0.015 M
  - NADP+ + Xylitol => H+ + NADPH + Xylulose; tissue kidney; recombinant; pH 7, 25 °C; kcat/Km(NADP+) 5e+06 M^-1 s^-1, kcat 15 s^-1, Km(NADP+) 3e-06 M, concentration(Xylitol) 0.0001 M
Rattus norvegicus: L-xylulose reductase (EC 1.1.1.10), Dcxr (Q920P0). Source: Molecular characterization of mammalian dicarbonyl/L-xylulose reductase and its localization in kidney (PMID 11882650).
  - NADP+ + Xylitol => Xylulose + H+ + NADPH; tissue kidney; recombinant; pH 7, 25 °C; kcat/Km(Xylitol) 910 M^-1 s^-1, Km(Xylitol) 0.011 M, kcat 10 s^-1, concentration(NADP+) 0.00025 M
  - Xylitol + NADP+ => NADPH + Xylulose + H+; tissue kidney; recombinant; pH 7, 25 °C; kcat 10 s^-1, concentration(Xylitol) 0.0001 M, Km(NADP+) 3e-06 M, kcat/Km(NADP+) 3.33e+06 M^-1 s^-1